CALR+LRP1
Organism: Homo sapiens

Ligands in cell-cell communication lists:
1. THBS1 (Thrombospondin-1): listed by Baccin 2019 (via LIANA)